Regulated entity: PPP1R13L
Type: protein
Organism: Homo sapiens
Identifier: Q8WUF5
Protein name: RelA-associated inhibitor

Curated causal relations that act on it:
1. CDK1 (Cyclin-dependent kinase 1) up-regulates the activity of PPP1R13L by phosphorylation at Ser113 (LHPYSPLsPKGRPSS), Ser84 (EPFGSRGsPRKAATD).
  Evidence (PMID 30105797; Homo sapiens; done): Cyclin B/cyclin-dependent kinase 1 (CDK1) phosphorylates inhibitor of apoptosis stimulating protein of P53 (iASPP) to promote iASPP nucleus localization and its inhibitory effect on p53.